MNXR178775: TRANS-RXNAVI-26433.ce.brachyexp.CPD-9398_CPD-9398

Reaction: yersiniose B (MNXM89258) [side 1] = yersiniose B (MNXM89258) [side 2]
Mass and charge balanced. Transport between compartments.
Compounds:
- yersiniose B (MNXM89258; metacycM:CPD-9398), C8H16O5, charge 0, SMILES C[C@H](O)[C@]1(O)C[C@@H](O)[C@H](O)O[C@@H]1C

The same reaction in each source database:
- ModelSEED rxn29443 (TRANS-RXNAVI-26433.ce.brachyexp.CPD-9398_CPD-9398): yersiniose B [outside] = yersiniose B [inside]
